# Gamma-aminobutyrate transaminase POP2, mitochondrial (POP2, UniProt Q94CE5)

Organism: Arabidopsis thaliana
EC: 2.6.1.96

## Reactions catalysed
γ-Aminobutyric acid + Oxoglutaric acid => L-Glutamic acid + Succinic acid semialdehyde
γ-Aminobutyric acid + Pyruvic acid => L-Alanine + Succinic acid semialdehyde
γ-Aminobutyric acid + Pyruvic acid <=> Succinic acid semialdehyde + L-Alanine
γ-Aminobutyric acid + Glyoxylic acid => Succinic acid semialdehyde + Glycine

## Function
Transaminase that degrades gamma-amino butyric acid (GABA) and uses pyruvate or glyoxylate as amino-group acceptor, but not 2-oxoglutarate. The pyruvate-dependent activity is reversible while the glyoxylate-dependent activity is irreversible. Cannot use beta-alanine, ornithine, acetylornithine, serine, glycine, asparagine, glutamine, glutamate, valine, leucine, isoleucine, methionine, phenylalanine, histidine, lysine, arginine, aspartate, threonine, tyrosine, tryptophan, proline, or cysteine as amino donors. Modulates steady-state GABA levels in diploid pistil cells and the haploid pollen tube. Involved in the formation of a gradient of GABA along the pollen tube path.